Pathway figure: Identification of candidate hub genes correlated with the pathogenesis, diagnosis, and prognosis of prostate cancer by integrated bioinformatics analysis
Paper: Identification of candidate hub genes correlated with the pathogenesis, diagnosis, and prognosis of prostate cancer by integrated bioinformatics analysis. Tianyi Wei, et al. Transl Cancer Res. 2022 Oct;11(10):3548-3571. PMC9641109, F7
Text mining of the figure suggests these Homo sapiens genes: GSTM3, GSTP1, GSTM2, CYP3A5, GSTM5, GSTM1, FMO5, AOX1, ANPEP, PTGS2, RRM2, KCNJ3, GPX3, PTGDS, PTGS1, PTGIS, CACNA1D, KCNJ8, EDNRB, NPR2, KCNMB1, CALD1, CALM1, PPP1R14A, ATP1A2, COL13A1, CCND2, MYLK, MYL9, COL4A6, VCL, MME, CAV2, COL9A2, COL2A1, COMP, PDGFC, FLNC, THBS4, VEGFA, CAV1, ITGB4, LAMB3, SV2B, CXCL12, TGFB3, HLA-DMB, ANGPT1, CCL2
Text mining of the figure suggests these Mus musculus genes: Gstm3, Gstp1, Gstm2, Gstm5, Gstm1, Fmo5, Aox1, Anpep, Ptgs2, Rrm2, Kcnj3, Gpx3, Ptgds, Ptgs1, Ptgis, Cacna1d, Kcnj8, Ednrb, Npr2, Kcnmb1, Cald1, Calm1, Ppp1r14a, Atp1a2, Col13a1, Ccnd2, Mylk, Myl9, Col4a6, Vcl, Mme, Cav2, Col9a2, Col2a1, Comp, Pdgfc, Flnc, Thbs4, Vegfa, Cav1, Itgb4, Lamb3, Sv2b, Cxcl12, Tgfb3, Angpt1, Ccl2

Caption: Network map of enriched KEGG pathways. The purple bubbles represent the pathways, the red bubbles represent the upregulated genes, and the green ones represent the downregulated genes. Most enriched DEGs are down-regulated genes and enriched in more than one pathway. KEGG, Kyoto Encyclopedia of Genes and Genomes; DEGs, differentially expressed genes.
